Pathway figure: Overexpression of E3 ubiquitin ligase Cbl attenuates endothelial dysfunction in diabetes mellitus by inhibiting the JAK2/STAT4 signaling and Runx3-mediated H3K4me3
Paper: Overexpression of E3 ubiquitin ligase Cbl attenuates endothelial dysfunction in diabetes mellitus by inhibiting the JAK2/STAT4 signaling and Runx3-mediated H3K4me3. Qingsong Jin, et al. J Transl Med. 2021;19:469. PMC8605525, F8
Automatic matches of the figure's words to Homo sapiens gene names (unchecked): JAK2, STAT4, RUNX3

Caption: The mechanistic diagram depicting the role of Cbl in HUVEC dysfunction in DM. Cbl blocked the JAK2/STAT4 pathway to downregulate the expression of Runx3 through H3K4me3 modification, thereby alleviating HUVEC dysfunction in DM
